Reaction: 1D-myo-inositol 1-phosphate + Dag hs 18 2 20 4 = Pail hs 18 2 20 4 + H2O
Not balanced or not checked.
Compounds:
- 1D-myo-inositol 1-phosphate (MNXM1364687; chebi:58433), C6H11O9P, charge -2, SMILES O=P([O-])([O-])O[C@@H]1[C@H](O)[C@H](O)[C@@H](O)[C@H](O)[C@H]1O
- Dag hs 18 2 20 4 (MNXM146140; biggM:dag_hs_18_2_20_4)
- Pail hs 18 2 20 4 (MNXM147542; biggM:pail_hs_18_2_20_4)
- H2O (WATER; mnx:WATER), H2O, charge 0, SMILES [H]O[H]

The same reaction in each source database:
- BiGG: H+ + 1D-myo-Inositol 1-phosphate + Dag hs 18 2 20 4[c] = H2O H2O + Pail hs 18 2 20 4[c]

Names: PIPLC 18 2 20 4

Source identifiers: BiGG PIPLC_18_2_20_4
MetaNetX MNXR102867
